# SERF1A
Organism: Homo sapiens
Identifier: O75920
Protein name: Small EDRK-rich factor 1

Regulation collected from pathway and interaction resources:
- hsa-miR-200b* targets the mRNA of SERF1A [ncRDeathDB; PMID 25228082]
- hsa-miR-200b-3p targets the mRNA of SERF1A [ncRDeathDB; PMID 25228082]

Intercellular roles and location: intracellular, transmembrane, transmembrane predicted